SynGO synapse annotation of Ptprd
Organism: Mus musculus
Type: Gene Ontology causal activity model
Rationale: This study shows that deletion of presynaptic PTPRD leads to decreases in excitatory synaptic localization of IL1RAPL1 (a postsynaptic adhesion molecule known to bind PTPRD) and the functional strength of excitatory synapses in the TA-CA1 pathway in the SLM region of the hippocampus. Description in Figure 4. PTPδ trans-synaptically regulates tyrosine phosphorylation and synaptic localization of IL1RAPL1 and excitatory synaptic strength. 19/01/2021 Dnyanada: The shared phenotypes between the Ptprd -/- and Ptprd-meA -/- (selective abolishment of the PTPδ-IL1RAPL1 interaction; strategy is shown in Figure 4C and D) verifies that PTPδ trans-synaptically regulates the synaptic localisation of IL1RAPL1 and excitatory synaptic transmission and strength. Note: Most of the biochemical experiments were on whole-brain lysates and the region used for electrophysiological experiments was not defined in the paper.. Experimental description: Materials and Methods Animals Generation of the LoxP-flanked Ptprd mutant mice, serviced by Biocytogen, was achieved by the introduction of a targeting vector containing exon 13 (NCBI reference sequence NM_011211.4) of the Ptprd gene (ENSMUSE00000466242) flanked by loxP sites and an En2-SA-IRES-EGFP-PA-loxP-neomycin (henceforth "neomycin") cassette flanked by Frt sites (KO-first, conditional-ready strategy) was introduced to C57BL/6J ES cells by homologous recombination.
Gene products: Ptprd

Annotated activities:
1. activity of Ptprd [cell fractionation, field potential recording, knockout, qualitative western immunoblotting: PMID 32347567]
   part of: trans-synaptic signaling [PMID 32347567]